Fatty acid elongation

34 reactions in ModelSEED biochemistry, ordered through shared intermediates.

1. butanoyl-CoA:acetyl-CoA C-butanoyltransferase (rxn00874): Acetyl-CoA + Butyryl-CoA <=> CoA + 3-Oxohexanoyl-CoA. EC 2.3.1.16, 2.3.1.9; dG'0 7.2 +/- 0.5 kcal/mol (eQuilibrator)
2. (S)-hydroxyhexanoyl-CoA:NAD+ oxidoreductase (rxn03249): NAD + (S)-Hydroxyhexanoyl-CoA <=> NADH + H+ + 3-Oxohexanoyl-CoA. EC 1.1.1.211, 1.1.1.35; dG'0 2.9 +/- 1.8 kcal/mol (openTECR)
3. (S)-3-Hydroxydodecanoyl-CoA hydro-lyase (rxn02911): (S)-3-Hydroxydodecanoyl-CoA <=> H2O + (2E)-Dodecenoyl-CoA. EC 4.2.1.17, 4.2.1.74; dG'0 0.6 +/- 0.4 kcal/mol (eQuilibrator)
4. trans-Dodec-2-enoyl-CoA reductase (rxn02719): NADPH + H+ + (2E)-Dodecenoyl-CoA => NADP + Lauroyl-CoA. EC 1.3.1.38, 1.3.1.8; dG'0 -15.5 +/- 0.4 kcal/mol (eQuilibrator)
5. Lauroyl-CoA:acetyl-CoA C-acyltransferase (rxn06510): Acetyl-CoA + Lauroyl-CoA <=> CoA + 3-Oxotetradecanoyl-CoA. EC 2.3.1.16; dG'0 7.4 +/- 0.4 kcal/mol (eQuilibrator)
6. (S)-3-Hydroxytetradecanoyl-CoA:NAD+ oxidoreductase (rxn06777): NAD + (S)-3-Hydroxytetradecanoyl-CoA <=> NADH + H+ + 3-Oxotetradecanoyl-CoA. EC 1.1.1.211, 1.1.1.35; dG'0 6.4 +/- 0.3 kcal/mol (eQuilibrator)
7. (S)-3-Hydroxyhexadecanoyl-CoA:NAD+ oxidoreductase (rxn03239): NAD + (S)-3-Hydroxyhexadecanoyl-CoA <=> NADH + H+ + 3-Oxopalmitoyl-CoA. EC 1.1.1.211, 1.1.1.35; dG'0 6.4 +/- 0.3 kcal/mol (eQuilibrator)
8. myristoyl-CoA:acetylCoA C-myristoyltransferase (rxn02804): Acetyl-CoA + Myristoyl-CoA <=> CoA + 3-Oxopalmitoyl-CoA. EC 2.3.1.155, 2.3.1.16; dG'0 7.4 +/- 0.4 kcal/mol (eQuilibrator)
9. (S)-3-Hydroxyhexadecanoyl-CoA hydro-lyase (rxn03240): (S)-3-Hydroxyhexadecanoyl-CoA <=> H2O + (2E)-Hexadecenoyl-CoA. EC 4.2.1.17, 4.2.1.74; dG'0 0.6 +/- 0.4 kcal/mol (eQuilibrator)
10. hexadecanoyl-CoA:NADP+ trans-2-oxidoreductase (rxn00945): NADPH + H+ + (2E)-Hexadecenoyl-CoA => NADP + Palmitoyl-CoA. EC 1.3.1.38, 1.3.1.8; dG'0 -16.2 +/- 0.6 kcal/mol (eQuilibrator)
11. Palmitoyl-CoA hydrolase (rxn00943): H2O + Palmitoyl-CoA => CoA + H+ + Palmitate. EC 3.1.2.2, 3.1.2.22; dG'0 -6.7 +/- 1.5 kcal/mol (dGPredictor)
12. (S)-3-Hydroxytetradecanoyl-CoA hydro-lyase (rxn03241): (S)-3-Hydroxytetradecanoyl-CoA <=> H2O + (2E)-Tetradecenoyl-CoA. EC 4.2.1.17, 4.2.1.74; dG'0 0.6 +/- 0.4 kcal/mol (eQuilibrator)
13. trans-Tetradec-2-enoyl-CoA reductase (rxn02802): NADPH + H+ + (2E)-Tetradecenoyl-CoA => NADP + Myristoyl-CoA. EC 1.3.1.38, 1.3.1.8; dG'0 -15.5 +/- 0.4 kcal/mol (eQuilibrator)
14. (S)-3-hydroxydodecanoyl-CoA:NAD+ oxidoreductase (rxn03242): NAD + (S)-3-Hydroxydodecanoyl-CoA <=> NADH + H+ + 3-Oxododecanoyl-CoA. EC 1.1.1.211, 1.1.1.35; dG'0 6.4 +/- 0.3 kcal/mol (eQuilibrator)
15. Decanoyl-CoA:acetyl-CoA C-acyltransferase (rxn03243): Acetyl-CoA + Decanoyl-CoA <=> CoA + 3-Oxododecanoyl-CoA. EC 2.3.1.16; dG'0 7.4 +/- 0.4 kcal/mol (eQuilibrator)
16. (S)-hydroxydecanoyl-CoA:NAD+ oxidoreductase (rxn03244): NAD + (S)-Hydroxydecanoyl-CoA <=> NADH + H+ + 3-Oxodecanoyl-CoA. EC 1.1.1.211, 1.1.1.35; dG'0 6.4 +/- 0.3 kcal/mol (eQuilibrator)
17. Octanoyl-CoA:acetyl-CoA C-acyltransferase (rxn02680): Acetyl-CoA + Octanoyl-CoA <=> CoA + 3-Oxodecanoyl-CoA. EC 2.3.1.16; dG'0 7.4 +/- 0.4 kcal/mol (eQuilibrator)
18. (S)-Hydroxydecanoyl-CoA hydro-lyase (rxn03245): (S)-Hydroxydecanoyl-CoA <=> H2O + (2E)-Decenoyl-CoA. EC 4.2.1.17, 4.2.1.74; dG'0 0.6 +/- 0.4 kcal/mol (eQuilibrator)
19. trans-Dec-2-enoyl-CoA reductase (rxn03252): NADPH + H+ + (2E)-Decenoyl-CoA => NADP + Decanoyl-CoA. EC 1.3.1.38, 1.3.1.8; dG'0 -15.5 +/- 0.4 kcal/mol (eQuilibrator)
20. (S)-hydroxyoctanoyl-CoA:NAD+ oxidoreductase (rxn03246): NAD + (S)-Hydroxyoctanoyl-CoA <=> NADH + H+ + 3-Oxooctanoyl-CoA. EC 1.1.1.211, 1.1.1.35; dG'0 6.4 +/- 0.3 kcal/mol (eQuilibrator)
21. Hexanoyl-CoA:acetyl-CoA C-acyltransferase (rxn03248): Acetyl-CoA + Hexanoyl-CoA <=> CoA + 3-Oxooctanoyl-CoA. EC 2.3.1.16; dG'0 7.4 +/- 0.4 kcal/mol (eQuilibrator)
22. (S)-Hydroxyoctanoyl-CoA hydro-lyase (rxn03247): (S)-Hydroxyoctanoyl-CoA <=> H2O + (2E)-Octenoyl-CoA. EC 4.2.1.17, 4.2.1.74; dG'0 0.6 +/- 0.4 kcal/mol (eQuilibrator)
23. trans-Oct-2-enoyl-CoA reductase (rxn02678): NADPH + H+ + (2E)-Octenoyl-CoA => NADP + Octanoyl-CoA. EC 1.3.1.38, 1.3.1.8; dG'0 -15.5 +/- 0.4 kcal/mol (eQuilibrator)
24. (S)-Hydroxyhexanoyl-CoA hydro-lyase (rxn03250): (S)-Hydroxyhexanoyl-CoA <=> H2O + (2E)-Hexenoyl-CoA. EC 4.2.1.-, 4.2.1.17, 4.2.1.74; dG'0 0.2 +/- 0.0 kcal/mol (openTECR)
25. trans-Hex-2-enoyl-CoA reductase (rxn04793): NADPH + H+ + (2E)-Hexenoyl-CoA => NADP + Hexanoyl-CoA. EC 1.3.1.38, 1.3.1.8; dG'0 -15.2 +/- 0.6 kcal/mol (eQuilibrator)
26. acyl-CoA:NADP+ 2-oxidoreductase (rxn05826): NADP + Acyl-CoA <=> NADPH + H+ + Dehydroacyl-CoA. EC 1.3.1.8
27. Acyl-CoA:acetyl-CoA C-acyltransferase (rxn05831): Acetyl-CoA + Acyl-CoA <=> CoA + 3-Oxoacyl-CoA. EC 2.3.1.16
28. (3S)-3-Hydroxyacyl-CoA:NAD+ oxidoreductase (rxn06037): NAD + (S)-3-Hydroxyacyl-CoA <=> NADH + H+ + 3-Oxoacyl-CoA. EC 1.1.1.-, 1.1.1.211, 1.1.1.35
29. (3R)-3-Hydroxyacyl-CoA:NADP+ oxidoreductase (rxn06038): NADP + (R)-3-Hydroxyacyl-CoA <=> NADPH + H+ + 3-Oxoacyl-CoA. EC 1.1.1.330, 1.1.1.36
30. (3S)-3-Hydroxyacyl-CoA hydro-lyase (rxn06216): (S)-3-Hydroxyacyl-CoA <=> H2O + trans-2-Enoyl-CoA. EC 4.2.1.-, 4.2.1.134, 4.2.1.17, 4.2.1.74
31. R09449 (rxn16287): NADPH + 2 H+ + trans-2-Enoyl-CoA <=> NADP + Long-chain acyl-CoA. EC 1.3.1.-
32. long-chain fatty-acyl-CoA hydrolase (rxn16288): H2O + Long-chain acyl-CoA <=> CoA + 2 H+ + Higher fatty acid. EC 3.1.2.2
33. acyl-CoA:NADP+ trans-2-oxidoreductase (rxn07194): NADP + Acyl-CoA <=> NADPH + H+ + trans-2-Enoyl-CoA. EC 1.3.1.38
34. acyl-CoA:malonyl-CoA C-acyltransferase (decarboxylating) (rxn16256): H+ + Malonyl-CoA + Acyl-CoA <=> CoA + CO2 + 3-Oxoacyl-CoA. EC 2.3.1.-